MNXR101551: Methylglyoxal synthase

Reaction: methylglyoxal + phosphate = dihydroxyacetone phosphate
Mass and charge balanced.
Compounds:
- methylglyoxal (MNXM310; chebi:17158), C3H4O2, charge 0, SMILES CC(=O)C=O
- phosphate (MNXM9; chebi:43474), HO4P, charge -2, SMILES [H]OP(=O)([O-])[O-]
- dihydroxyacetone phosphate (MNXM77; chebi:57642), C3H5O6P, charge -2, SMILES O=C(CO)COP(=O)([O-])[O-]
EC numbers: 4.2.3.3 (methylglyoxal synthase)

The same reaction in each source database:
- BiGG MGSA (Methylglyoxal synthase): Methylglyoxal + Phosphate = Dihydroxyacetone phosphate
- BiGG MGSAc (Methylglyoxal synthase(apicoplast)): Phosphate + Methylglyoxal = Dihydroxyacetone phosphate
- KEGG R01016 (glycerone-phosphate phosphate-lyase (methylglyoxal-forming)): Glycerone phosphate <=> Methylglyoxal + Orthophosphate
- MetaCyc METHGLYSYN-RXN: glycerone phosphate => methylglyoxal + phosphate
- Rhea 17937: dihydroxyacetone phosphate = methylglyoxal + phosphate
- SABIO-RK 176: Glycerone phosphate = Phosphate + Methylglyoxal
- ModelSEED rxn00748 (glycerone-phosphate phosphate-lyase (methylglyoxal-forming); Glycerone-phosphate phospho-lyase; R01016; glycerone-phosphate phospho-lyase; methylglyoxal synthase; methylglyoxal synthetase): Glycerone-phosphate = Phosphate + 2-Oxopropanal
- VMH MGSA: Dihydroxyacetone phosphate => hydrogenphosphate + methylglyoxal
